Histamine/Histamine H1 ligand/receptor (Human)
Organism: Homo sapiens
Type: Gene Ontology causal activity model

Activities in causal order:
1. histamine receptor activity, enabled by HRH1 [PMID 33828102, PMID 8280179]
   input: GNAQ [PMID 33828102]
   occurs in: plasma membrane [PMID 8280179]
   part of: G protein-coupled receptor signaling pathway (part of cellular response to histamine) [PMID 33828102, PMID 8280179]
   small-molecule activator (+): histaminium (located in extracellular region)
   directly positively regulates (+) step 2 (GNAQ G protein activity) [PMID 33828102]

2. G protein activity, enabled by GNAQ [PMID 37991948]
   occurs in: plasma membrane [PMID 19001095]
   part of: phospholipase C-activating serotonin receptor signaling pathway [PMID 37991948]
Other statements:
- extracellular region

Gene products: GNAQ, HRH1